Prkca (protein kinase C, alpha)
Mus musculus, PhosphoSitePlus kinase-substrate dataset

Notation: residue and position, then seven residues on each side, with modifiable residues in lower case

Substrates (93):
- Fscn1 (fascin actin-bundling protein 1): S39 KVNASAssLkkKQIW in Fascin (in vivo)
- Pitpnb (phosphatidylinositol transfer protein, beta): S262 ETMRKKGsVRGTsAA (in vivo and in vitro); S165 EDPALFHsVKTKRGP in IP_trans (in vitro)
- Pitpna (phosphatidylinositol transfer protein, alpha): S166 EDPAkFKsVKTGRGP in IP_trans (in vivo and in vitro, rat kinase)
- Dlx3 (distal-less homeobox 3): S138 KPRTIYSsYQLAALQ in Homeodomain (in vitro)
- Aplp1 (amyloid beta precursor like protein 1): T615 RKKKPYGtISHGVVE in APP_amyloid (in vitro, human kinase)
- Aqp4 (aquaporin 4): S180 TIFASCDsKRTDVTG in MIP (in vivo)
- Gabrb3 (GABRB3, gamma-aminobutyric acid type A receptor subunit beta 3): S432 KTHLRRRssQLKIKI in Neur_chan_memb (in vivo); S433 THLRRRssQLKIKIP in Neur_chan_memb (in vivo)
- Aicda (activation-induced cytidine deaminase): S3 _____MDsLLMKQKK (in vitro, human kinase); T140 GVQIGIMtFKDYFYC in APOBEC2 (in vitro, human kinase)
- Gsk3a (glycogen synthase kinase 3 alpha): S21 sGRARtssFAEPGGG (in vivo, human kinase)
- Pcyt2 (phosphate cytidylyltransferase 2, ethanolamine): S215 VsQFLQTsQKIIQFA (in vitro, human kinase)
- Ctnnd1 (catenin delta 1): S879 LIDRNQKsDKKPDRE (in vivo, human kinase)
- Myl12b (myosin, light chain 12B, regulatory): S2 ______MssKKAKTK (in vitro, cow kinase)
- Ppp1r1a (protein phosphatase 1, regulatory inhibitor subunit 1A): S67 LKSTLsMsPRQRKKM in DARPP-32 (in vivo)
- Hoxa9 (homeobox A9): T205 NWLHARstRKKRCPY (in vitro, human kinase); S204 ANWLHARstRKKRCP (in vitro, human kinase)
- Flnc (filamin C, gamma): S2625 sSSsRGAsySSIPKF (in vitro, human kinase)
- Slc29a1 (solute carrier family 29 (nucleoside transporters), member 1): S281 PPtNRNQsIKAILKs in Nucleoside_tran (in vitro, human kinase); S288 sIKAILKsICVPALS in Nucleoside_tran (in vitro, human kinase); T276 PGPNsPPtNRNQsIK in Nucleoside_tran (in vitro, human kinase)
- Jph2 (junctophilin 2): S165 PLRtsLSsLRSEHSN (in vivo)
- Gabrg2 (gamma-aminobutyric acid type A receptor, subunit gamma 2): S381 NPLLRMFsFKAPTID in Neur_chan_memb (in vitro, rat kinase); S365 FVSNRKPsKDKDKKK in Neur_chan_memb (in vitro, rat kinase); S365 FVSNRkPskDkDkkk in Neur_chan_memb (in vitro, rat kinase)
- Kdm1a (lysine (K)-specific demethylase 1A): S112 TPEGRRTsRRKRAKV (in vivo and in vitro, human kinase)
- Shisa7 (shisa family member 7): S417 LGDGSRAsRYEFTLP (in vitro); S317 STLSCSRsFHNLSHL (in vitro)
- Nphs1 (nephrosis 1, nephrin): T1139 QWtGDRDtRSSTVST (in vivo); T1134 EYEESQWtGDRDtRS (in vivo)
- Gria2 (glutamate receptor, ionotropic, AMPA2 (alpha 2)): S880 yNVyGIEsVKI____ (in vivo)
- Dmbt1 (deleted in malignant brain tumors 1): S2082 IDRGQPPsTKL____ (in vitro, human kinase)
- Pea15a (proliferation and apoptosis adaptor protein 15A): S104 TkLtRIPsAKKyKDI (in vivo and in vitro)
- Cyba (cytochrome b-245, alpha polypeptide): T147 ERPQVGGtIkQPPTN in Cytochrom_B558a (in vivo, human kinase)
- Eif4e (eukaryotic translation initiation factor 4E): S209 DTATKSGsttKNRFV (in vitro, cow kinase)
- Anxa2 (annexin A2): S26 tPPsAyGsVKPytNF (in vivo, human kinase)
- Cacna1c (calcium channel, voltage-dependent, L type, alpha 1C subunit): S1644 QGLVGkPsQRNALsL (in vivo, human kinase); S1897 ASLGRRAsFHLECLK in CAC1F_C (in vivo, human kinase)
- Oprm1 (opioid receptor, mu 1): S363 STIEQQNsARIRQNt (in vivo and in vitro, human kinase); T370 sARIRQNtREHPstA (in vivo, human kinase)
- Stx7 (syntaxin 7): S125 FVARVRAssRVsGGF (in vivo)
- Prkce (protein kinase C, epsilon): S368 NNIRKALsFDNRGEE (in vivo, human kinase)
- Trpv4 (transient receptor potential cation channel, subfamily V, member 4): S824 LRRDRWssVVPRVVE (in vivo, human kinase)
- Crem (cAMP responsive element modulator): S133 EILSRRPsYRKILNE in pKID (in vitro, human kinase); S133 EILSRRPsYRKILNE in pKID (in vitro)
- Fxyd1 (FXYD domain-containing ion transport regulator 1): S88 RssIRRLssRRR___ (in vivo)
- Ttn (titin): S12884 RKkLRPGsGGEKPPD (in vitro, human kinase); S12742 KEEVVLksVLRKKPE (in vitro, human kinase)
- Lpcat2 (lysophosphatidylcholine acyltransferase 2): S34 PMVPRQAsFFPPPVP (in vivo)
- Gsk3b (glycogen synthase kinase 3 beta): S9 SGRPRttsFAEsCKP (in vivo and in vitro, human kinase)
- Prkd1 (protein kinase D1): S744 ARIIGEksFRRsVVG in Pkinase (in vivo)
- Trpm2 (transient receptor potential cation channel, subfamily M, member 2): T738 GGIQAFLtKVWWGQL (in vivo, human kinase)
- Ocln (occludin): S338 GKRSYPEsFYKSTPL (in vitro, human kinase)
- Arhgef15 (Rho guanine nucleotide exchange factor 15): S107 PSPVSRRsIsPEPAP (in vivo and in vitro, human kinase); S109 PVSRRsIsPEPAPCS (in vivo and in vitro, human kinase)
- Myog (myogenin): T87 VDRRRAAtLREKRRL in HLH (in vitro, rat kinase); T87 VDRRRAAtLREKRRL in HLH (in vivo, human kinase)
- Cd34 (CD34 antigen): S337 NGGGQGyssGPGAsP in CD34_antigen (in vitro); S343 yssGPGAsPETQGkA in CD34_antigen (in vitro); S338 GGGQGyssGPGAsPE in CD34_antigen (in vitro); S371 ATSRNGHsARQHVVA in CD34_antigen (in vitro); S313 YFLMNRRsWSPTGER in CD34_antigen (in vitro)
- Lmna (lamin A): S575 RGsHCsGsGDPAEYN (in vitro, human kinase); S5 ___MEtPsQRRAtRs (in vitro); T416 sQGGGsVtkkRKLEs (in vitro); S525 NTWGCGSsLRTALIN in LTD (in vitro); S652 RsyLLGNssPRSQSS (in vitro); T199 DAENRLQtLkEELDF in Filament (in vitro); T480 NGDDPLMtYRFPPKF in LTD (in vitro)
- Akt1 (Akt serine/threonine kinase 1): S473 RPHFPQFsysAsGtA in Pkinase_C (in vitro)
- Nr2c1 (nuclear receptor subfamily 2, group C, member 1): S185 IEVSREKsSNCAAST (in vitro, human kinase); S568 IGNVRIDsVIPHILK (in vivo, human kinase); S461 MSPERRKsLMEHIFK in Hormone_recep (in vivo, human kinase); S568 IGNVRIDsVIPHILK (in vitro); S461 MSPERRKsLMEHIFK in Hormone_recep (in vitro)
- Pcdhga3 (protocadherin gamma subfamily A, 3): S922 GNGNKKKsGKKEKK_ in Cadherin_tail (in vitro, rat kinase); S922 GNGNKKKsGKKEKK_ in Cadherin_tail (in vivo, human kinase)
- Prkca (protein kinase C, alpha): S657 QsDFEGFsyVNPQFV in Pkinase_C (in vivo); T497 MDGVttRtFCGtPDy in Pkinase (in vitro)
- Rho (rhodopsin): S338 DDAsATAsKtEtsQV (in vitro); S334 PLGDDDAsATAsKtE (in vitro)
- Tdg (thymine DNA glycosylase): S99 TSkksGksTKSKEKQ (in vivo and in vitro); S96 KPATSkksGksTKSK (in vivo and in vitro)
- Nherf1 (NHERF family PDZ scaffold protein 1): S77 ETHQQVVsRIRAALN in PDZ (in vitro, human kinase); S77 ETHQQVVsRIRAALN in PDZ (in vivo)
- Cldn4 (claudin 4): S195 RSNDKPYsAkYsAAR (in vitro, human kinase)
- Nfe2l2 (nuclear factor, erythroid derived 2, like 2): S40 SREVFDFsQRQKDYE (in vivo and in vitro)
- Rnf10 (ring finger protein 10): S31 SSASSGSsKGQQPPR (in vivo, rat kinase)
- Cyp1a1 (cytochrome P450, family 1, subfamily a, polypeptide 1): T35 WVVRATRtWVPKGLK (in vivo, human kinase)
- Vim (vimentin): S26 GTssRPssNRsYVTT in Filament_head (in vitro); S7 _MSTRsVssssYRRM in Filament_head (in vitro); S21 MFGGsGTssRPssNR in Filament_head (in vitro); S10 TRsVssssYRRMFGG in Filament_head (in vitro); S34 NRsYVTTsTRTysLG in Filament_head (in vitro); S51 LRPstsRsLysssPG in Filament_head (in vitro); S42 TRTysLGsALRPsts in Filament_head (in vitro); S25 sGTssRPssNRsYVT in Filament_head (in vitro); S39 TTsTRTysLGsALRP in Filament_head (in vitro); S66 GAyVtRssAVRLRss in Filament_head (in vitro); S9 STRsVssssYRRMFG in Filament_head (in vitro)
- Hras (Hras proto-oncogene, GTPase): S177 kLNPPDEsGPGCMSC (in vitro, rat kinase)
- Tmpo (thymopoietin): S179 RQNGsNDsDRysDND (in vitro)
- Gng12 (guanine nucleotide binding protein (G protein), gamma 12): S2 ______MssktAstN (in vitro, rat kinase)
- Oprd1 (opioid receptor, delta 1): S344 CGRQEPGsLRRPRQA (in vivo, human kinase)
- Mybpc1 (myosin binding protein C, slow-type): S204 IRSAFKRsGEGQEDA (in vivo, human kinase); T84 NANSQLstLFVEKPQ in I-set (in vivo, human kinase); S83 QNANSQLstLFVEKP (in vivo, human kinase); S204 IRSAFKRsGEGQEDA (in vitro); T84 NANSQLstLFVEKPQ in I-set (in vitro); S83 QNANSQLstLFVEKP (in vitro)
- Grid2 (glutamate receptor, ionotropic, delta 2): S945 QTLSRTLsAkAASGF (in vitro, human kinase)
- Klhl3 (kelch-like 3): S433 PMNTRRSsVGVGVVE in Kelch_1 (in vivo)
- Pip5k1b (phosphatidylinositol-4-phosphate 5-kinase, type 1 beta): S413 PSKKRCNsIAALKAT (in vivo and in vitro, human kinase)
- Grm7 (glutamate receptor, metabotropic 7): S862 NVQKRKRsFKAVVTA (in vitro, human kinase); S862 NVQKRKRsFKAVVTA (in vivo)
- Sik1 (salt inducible kinase 1): S577 FQEGRRAsDTSLTQG (in vivo)
- Crebbp (CREB binding protein): S436 CLPLKNAsDKRNQQT (in vitro)
- Add1 (adducin 1): S724 KKKFRtPsFLKKSKK (in vivo, human kinase)
- Gna15 (guanine nucleotide binding protein, alpha 15): S334 QDGGRKGsRARRFFA in G-alpha (in vitro, rat kinase)
- Arhgdia (Rho GDP dissociation inhibitor alpha): S96 DLTGDLEsFkkQsFV in Rho_GDI (in vivo, human kinase)
- Gria1 (glutamate receptor, ionotropic, AMPA1 (alpha 1)): T858 NEAIRtstLPRNsGA (in vivo and in vitro, human kinase); S849 FCLIPQQsINEAIRt (in vitro); T858 NEAIRtstLPRNsGA (in vivo and in vitro)
- Hspb1 (heat shock protein family B (small) member 1): S15 FsLLrsPsWEPFRDW (in vivo and in vitro); S86 RALNRQLssGVsEIR (in vivo and in vitro)
- Grik2 (glutamate receptor, ionotropic, kainate 2 (beta 2)): S846 VGEFLYKsKKNAQLE (in vivo and in vitro, human kinase); S868 MVEELRMsLKCQRRL (in vivo and in vitro, human kinase)
- Gpsm2 (G-protein signalling modulator 2 (AGS3-like, C. elegans)): S408 AKLGRRHsMENLELM (in vitro, human kinase)
- Enah (ENAH actin regulator): S236 WERERRMsNAAPSSD (in vivo, human kinase)
- Slc1a2 (solute carrier family 1 (glial high affinity glutamate transporter), member 2): S562 nGksADCsVEEEPWk (in vivo, human kinase)
- Esr1 (estrogen receptor 1 (alpha)): S216 CKAFFKRsIQGHNDY in zf-C4 (in vitro)
- Sphk1 (sphingosine kinase 1): S373 DAPSGRDsRRGPPPE (in vivo and in vitro, human kinase)
- Snap25 (synaptosomal-associated protein 25): S187 RIMEkADsNkTRIDE (in vivo, human kinase); S187 RIMEkADsNkTRIDE (in vivo)
- Pdlim2 (PDZ and LIM domain 2): S137 PRPCsPFstPPPtsP (in vivo and in vitro, human kinase)
- Ppp2r5d (protein phosphatase 2, regulatory subunit B', delta): S566 KVLLRRKsELPQDVy (in vitro, rat kinase)
- Ptpra (protein tyrosine phosphatase receptor type A): S204 PLLARsPstNRKYPP (in vitro, rat kinase); S180 QAGsHSNsFRLSNGR (in vitro, rat kinase); S204 PLLARsPstNRKYPP (in vivo, human kinase); S180 QAGsHSNsFRLSNGR (in vivo, human kinase)
- Pacsin2 (protein kinase C and casein kinase substrate in neurons 2): S313 ADLNRtLsRREKKKA (in vivo and in vitro, human kinase)
- Prkcb (protein kinase C, beta): T500 WDGVttKtFCGtPDy in Pkinase (in vitro)
- Cysltr1 (cysteinyl leukotriene receptor 1): T151 VQNINLVtQKKARFV in 7tm_1 (in vivo, human kinase); T323 NFRRRLStFRKHSLs (in vivo, human kinase)
- Mkln1 (muskelin 1, intracellular mediator containing kelch motifs): T515 MVPMTGFtQRATIDP (in vivo, human kinase); S324 TEKENGPsARSCHKM in Kelch_3 (in vivo, human kinase)
- Kcnj11 (potassium inwardly rectifying channel, subfamily J, member 11): T180 QAHRRAEtLIFSKHA (in vitro, rat kinase); S372 RGPLRKRsVAVAKAK (in vitro, human kinase)
- Ar (androgen receptor): S794 MKALLLFsIIPVDGL in Hormone_recep (in vivo, human kinase); S794 MKALLLFsIIPVDGL in Hormone_recep (in vitro)
- Tnni3 (troponin I, cardiac 3): T144 RGKFKRPtLRRVRIs in Troponin (in vitro); S24 APVRRRssANyRAYA in Troponin-I_N (in vitro); S45 KKSKIsAsRKLQLkT (in vitro); S23 PAPVRRRssANyRAY in Troponin-I_N (in vitro); S43 AkKKSKIsAsRKLQL (in vitro)
- Slc12a5 (solute carrier family 12, member 5): S940 ItDEsRGsIRRKNPA in SLC12 (in vivo and in vitro)
- Rxra (retinoid X receptor alpha): T167 CKGFFKRtVRKDLTY in zf-C4 (in vitro)
- Irs1 (insulin receptor substrate 1): S318 MVGGKPGsFRVRASs (in vitro, human kinase)
- Tnnt2 (troponin T2, cardiac): T207 YIQkQAQtERKsGKR in Troponin (in vitro, human kinase); S288 INDNQkVsKTRGKAK in Troponin (in vitro, human kinase); T216 RKsGKRQtEREKKKK in Troponin (in vitro, human kinase); S211 QAQtERKsGKRQtER in Troponin (in vitro, human kinase); T297 TRGKAKVtGRWK___ in Troponin (in vitro, human kinase)
